Pathway: tetrahydrofolylpolyglutamate biosynthesis
Organism: Saccharomyces cerevisiae (strain FostersO) (Baker's yeast)

Class: Cofactor biosynthesis

Member: Folylpolyglutamate synthase, gene MET7, UniProt E7NMM0, EC 6.3.2.17
  (6S)-5,6,7,8-tetrahydrofolyl-(gamma-L-Glu)(n) + L-glutamate + ATP = (6S)-5,6,7,8-tetrahydrofolyl-(gamma-L-Glu)(n+1) + ADP + phosphate + H(+) [RHEA:10580]
  Cofactors: a monovalent cation
  Location: Mitochondrion inner membrane. Mitochondrion matrix. Cytoplasm
  Function: Catalyzes conversion of folates to polyglutamate derivatives allowing concentration of folate compounds in the cell and the intracellular retention of these cofactors, which are important substrates for most of the folate-dependent enzymes that are involved in one-carbon transfer reactions involved in purine, pyrimidine and amino acid synthesis. Required for methionine synthesis and maintenance of intact mitochondrial DNA. Involved in telomere maintenance (By similarity).
  Evidence for the pathway: by similarity
